Relations of Homo sapiens LEPROT in Comparative Toxicogenomics Database, through Pathway Commons
This database curates links between chemicals and genes. Its gene-to-gene pairs are inferred by rule, often only because both genes are linked to the same chemical, so the cited papers may not show a direct effect.

LEPROT has its expression controlled by NOG [PMID 27188386].
LEPROT is affected by CGP 52608 [PMID 28238834]; arsenite(3-) [PMID 23974009]; bilirubin IXalpha [PMID 20196124]; butanal [PMID 26079696]; calcitriol [PMID 21592394]; copper(II) sulfate [PMID 19549813]; cyclosporin A [PMID 25562108, 27989131]; dicrotophos [PMID 28302478]; dorsomorphin [PMID 27188386]; doxorubicin [PMID 29803840]; formaldehyde [PMID 23649840]; menadione [PMID 20044591]; phenobarbital [PMID 19159669]; phenylmercury acetate [PMID 26272509, 27188386]; testosterone [PMID 21592394]; valproic acid [PMID 23179753].
LEPROT is in a complex with RORA.